Organism: Wolbachia pipientis subsp. Culex pipiens (strain wPip)

Sub-pathway: succinate from succinyl-CoA (ligase route)
Step 1 of 1: Succinate--CoA ligase [ADP-forming] subunit beta, gene sucC (WP0961), UniProt B3CME9, EC 6.2.1.5
  succinyl-CoA + ADP + phosphate => succinate + ATP + CoA [RHEA:17661]
  succinyl-CoA + GDP + phosphate => GTP + succinate + CoA [RHEA:22120]
  Cofactors: Mg(2+)
  Evidence for the pathway: by sequence model

Pathway: tricarboxylic acid cycle (carbohydrate metabolism) in Wolbachia pipientis subsp. Culex pipiens (strain wPip).
